Lipopolysaccharides
Sus scrofa, Comparative Toxicogenomics Database, MeSH D008070

Lipopolysaccharides results in increased expression of mRNA:
- IFNG, IL10, IL12A, IL13, TLR4 (PMID 15998543)
- CXCL8, IL6, PTGS2 (PMID 26180592)
- IL1B, MAPK14, NLRP3 (PMID 37271275)
- IL1A, MYD88 (PMID 28528741)
- BCL2 (PMID 21645290)
- TNF (PMID 21948611)

Lipopolysaccharides results in decreased expression of mRNA:
- CASP6, CFLAR, DIABLO, MCL1, NCF1, NCF2, NCF4, ROCK1 (PMID 21645290)
- CLDN1, OCLN, TGFB1, TJP1 (PMID 32877744)
- CAT, GPX1, SOD1 (PMID 36549457)

Lipopolysaccharides results in decreased expression of protein:
- NFKBIA, OCLN, TJP1 (PMID 32877744)
- ALB (PMID 19477247)
- CLDN1 (PMID 22092031)
- INS (PMID 9185964)
- SIRT1 (PMID 36549457)

Lipopolysaccharides results in increased expression of protein:
- BAX, CASP3 (PMID 31669396)
- MYD88, TLR4 (PMID 28528741)
- H2AX (PMID 36549457)
- NLRP3 (PMID 32877744)
- TNF (PMID 9185964)

Lipopolysaccharides affects the expression of mRNA:
- GRHPR, HSPA14, SIRPA, SLC38A1, SMARCA4 (PMID 21645290)
- NOS2 (PMID 12893242)

Lipopolysaccharides results in increased secretion of protein:
- CXCL8 (PMID 15912099)
- IL6 (PMID 8724211)
- TNF (PMID 12406900)

Lipopolysaccharides results in increased phosphorylation of protein:
- MAPK1, MAPK3, RELA (PMID 28528741)

Lipopolysaccharides results in increased lipidation of protein:
- MAP1LC3B (PMID 32877744)

Lipopolysaccharides affects the expression of protein:
- NOS2 (PMID 12893242)

Lipopolysaccharides results in increased expression of:
- SELE (PMID 12224865)

Interactions in context:
- [Flavones co-treated with Lipopolysaccharides] results in increased phosphorylation of AKT1 protein (PMID 31669396)
- Flavones inhibits the reaction [Lipopolysaccharides results in increased expression of BAX protein] (PMID 31669396)
- 3-(4-methylphenylsulfonyl)-2-propenenitrile inhibits the reaction [[deoxynivalenol co-treated with Lipopolysaccharides] results in increased expression of CASP3 protein] (PMID 32877744)
- [deoxynivalenol co-treated with Lipopolysaccharides] results in increased expression of CASP3 protein (PMID 32877744)
- Flavones inhibits the reaction [Lipopolysaccharides results in increased expression of CASP3 protein] (PMID 31669396)
- MAP1LC3B protein affects the reaction [[deoxynivalenol co-treated with Lipopolysaccharides] results in increased expression of CASP3 protein] (PMID 32877744)
- Resveratrol inhibits the reaction [Lipopolysaccharides results in decreased expression of CAT mRNA] (PMID 36549457)
- [deoxynivalenol co-treated with Lipopolysaccharides] results in increased expression of CCL2 mRNA (PMID 30708112)
- fumonisin B1 metabolite inhibits the reaction [[deoxynivalenol co-treated with Lipopolysaccharides] results in increased expression of CCL2 mRNA] (PMID 30708112)
- fumonisin B1 promotes the reaction [[deoxynivalenol co-treated with Lipopolysaccharides] results in increased expression of CCL2 mRNA] (PMID 30708112)
- [deoxynivalenol co-treated with Lipopolysaccharides] results in increased expression of CCL20 mRNA (PMID 30708112)
- fumonisin B1 metabolite inhibits the reaction [[deoxynivalenol co-treated with Lipopolysaccharides] results in increased expression of CCL20 mRNA] (PMID 30708112)
- fumonisin B1 promotes the reaction [[deoxynivalenol co-treated with Lipopolysaccharides] results in increased expression of CCL20 mRNA] (PMID 30708112)
- [deoxynivalenol co-treated with Lipopolysaccharides] results in decreased expression of CLDN1 mRNA (PMID 32877744)
- [N-(1,2,3,5,6,7-hexahydro-S-indacen-4-ylcarbamoyl)-4-(2-hydroxy-2-propanyl)-2-furansulfonamide co-treated with theanine] inhibits the reaction [Lipopolysaccharides results in decreased expression of CLDN1 mRNA] (PMID 37271275)
- N-(1,2,3,5,6,7-hexahydro-S-indacen-4-ylcarbamoyl)-4-(2-hydroxy-2-propanyl)-2-furansulfonamide inhibits the reaction [Lipopolysaccharides results in decreased expression of CLDN1 mRNA] (PMID 37271275)
- [SB 203580 co-treated with theanine] inhibits the reaction [Lipopolysaccharides results in decreased expression of CLDN1 mRNA] (PMID 37271275)
- SB 203580 inhibits the reaction [Lipopolysaccharides results in decreased expression of CLDN1 mRNA] (PMID 37271275)
- theanine inhibits the reaction [Lipopolysaccharides results in decreased expression of CLDN1 mRNA] (PMID 37271275)
- 3',4',5'-trimethoxyflavone analog inhibits the reaction [Lipopolysaccharides results in increased expression of CXCL8 mRNA] (PMID 26180592)
- Apigenin inhibits the reaction [Lipopolysaccharides results in increased expression of CXCL8 mRNA] (PMID 26180592)
- Chlorogenic Acid inhibits the reaction [Lipopolysaccharides results in increased expression of and results in increased secretion of CXCL8 protein] (PMID 27861533)
- Chlorogenic Acid inhibits the reaction [Lipopolysaccharides results in increased expression of CXCL8 mRNA] (PMID 27861533)
- [deoxynivalenol co-treated with Lipopolysaccharides] results in increased expression of CXCL8 mRNA (PMID 30708112)
- fumonisin B1 metabolite inhibits the reaction [[deoxynivalenol co-treated with Lipopolysaccharides] results in increased expression of CXCL8 mRNA] (PMID 30708112)
- fumonisin B1 promotes the reaction [[deoxynivalenol co-treated with Lipopolysaccharides] results in increased expression of CXCL8 mRNA] (PMID 30708112)
- Lipopolysaccharides results in increased expression of and results in increased secretion of CXCL8 protein (PMID 27861533)
- GH1 protein inhibits the reaction [Lipopolysaccharides results in decreased abundance of Glucose] (PMID 9185964)
- GH1 protein inhibits the reaction [Lipopolysaccharides results in decreased expression of INS protein] (PMID 9185964)
- GH1 protein inhibits the reaction [Lipopolysaccharides results in increased abundance of Bilirubin] (PMID 9185964)
- GH1 protein inhibits the reaction [Lipopolysaccharides results in increased abundance of Fatty Acids, Nonesterified] (PMID 9185964)
- GH1 protein inhibits the reaction [Lipopolysaccharides results in increased abundance of Urea] (PMID 9185964)
- GH1 protein inhibits the reaction [Lipopolysaccharides results in increased expression of TNF protein] (PMID 9185964)
- Resveratrol inhibits the reaction [Lipopolysaccharides results in increased expression of H2AX protein] (PMID 36549457)
- [deoxynivalenol co-treated with Lipopolysaccharides] results in increased expression of IL17A protein (PMID 30708112)
- fumonisin B1 inhibits the reaction [[deoxynivalenol co-treated with Lipopolysaccharides] results in increased expression of IL17A protein] (PMID 30708112)
- fumonisin B1 metabolite inhibits the reaction [[deoxynivalenol co-treated with Lipopolysaccharides] results in increased expression of IL17A protein] (PMID 30708112)
- ochratoxin A promotes the reaction [Lipopolysaccharides results in increased expression of IL1A mRNA] (PMID 28528741)
- TLR4 protein affects the reaction [ochratoxin A promotes the reaction [Lipopolysaccharides results in increased expression of IL1A mRNA]] (PMID 28528741)
- [N-(1,2,3,5,6,7-hexahydro-S-indacen-4-ylcarbamoyl)-4-(2-hydroxy-2-propanyl)-2-furansulfonamide co-treated with theanine] inhibits the reaction [Lipopolysaccharides results in increased expression of IL1B mRNA] (PMID 37271275)
- N-(1,2,3,5,6,7-hexahydro-S-indacen-4-ylcarbamoyl)-4-(2-hydroxy-2-propanyl)-2-furansulfonamide inhibits the reaction [Lipopolysaccharides results in increased expression of IL1B mRNA] (PMID 37271275)
- [SB 203580 co-treated with theanine] inhibits the reaction [Lipopolysaccharides results in increased expression of IL1B mRNA] (PMID 37271275)
- theanine inhibits the reaction [Lipopolysaccharides results in increased expression of IL1B mRNA] (PMID 37271275)
- 3-(4-methylphenylsulfonyl)-2-propenenitrile inhibits the reaction [deoxynivalenol promotes the reaction [Lipopolysaccharides results in increased expression of IL6 mRNA]] (PMID 32877744)
- Apigenin inhibits the reaction [Lipopolysaccharides results in increased expression of IL6 mRNA] (PMID 26180592)
- Chlorogenic Acid inhibits the reaction [Lipopolysaccharides results in increased expression of and results in increased secretion of IL6 protein] (PMID 27861533)
- Chlorogenic Acid inhibits the reaction [Lipopolysaccharides results in increased expression of IL6 mRNA] (PMID 27861533)
- deoxynivalenol promotes the reaction [Lipopolysaccharides results in increased expression of IL6 mRNA] (PMID 32877744)
- Lipopolysaccharides results in increased expression of and results in increased secretion of IL6 protein (PMID 27861533)
- MAP1LC3B protein affects the reaction [deoxynivalenol promotes the reaction [Lipopolysaccharides results in increased expression of IL6 mRNA]] (PMID 32877744)
- picolinic acid promotes the reaction [Lipopolysaccharides results in increased secretion of IL6 protein] (PMID 8724211)
- deoxynivalenol inhibits the reaction [Lipopolysaccharides results in increased lipidation of MAP1LC3B protein] (PMID 32877744)
- MAP1LC3B protein affects the reaction [deoxynivalenol promotes the reaction [Lipopolysaccharides results in decreased expression of OCLN protein]] (PMID 32877744)
- MAP1LC3B protein affects the reaction [deoxynivalenol promotes the reaction [Lipopolysaccharides results in decreased expression of TJP1 protein]] (PMID 32877744)
- MAP1LC3B protein affects the reaction [deoxynivalenol promotes the reaction [Lipopolysaccharides results in increased expression of NLRP3 protein]] (PMID 32877744)
- MAP1LC3B protein affects the reaction [deoxynivalenol promotes the reaction [Lipopolysaccharides results in increased expression of TNF mRNA]] (PMID 32877744)
- ochratoxin A inhibits the reaction [Lipopolysaccharides results in increased phosphorylation of MAPK1 protein] (PMID 28528741)
- [SB 203580 co-treated with theanine] inhibits the reaction [Lipopolysaccharides results in increased expression of MAPK14 mRNA] (PMID 37271275)
- SB 203580 inhibits the reaction [Lipopolysaccharides results in increased expression of MAPK14 mRNA] (PMID 37271275)
- theanine inhibits the reaction [Lipopolysaccharides results in increased expression of MAPK14 mRNA] (PMID 37271275)
- ochratoxin A inhibits the reaction [Lipopolysaccharides results in increased phosphorylation of MAPK3 protein] (PMID 28528741)
- ochratoxin A promotes the reaction [Lipopolysaccharides results in increased expression of MYD88 mRNA] (PMID 28528741)
- ochratoxin A promotes the reaction [Lipopolysaccharides results in increased expression of MYD88 protein] (PMID 28528741)
- deoxynivalenol promotes the reaction [Lipopolysaccharides results in decreased expression of NFKBIA protein] (PMID 32877744)
- 3-(4-methylphenylsulfonyl)-2-propenenitrile inhibits the reaction [deoxynivalenol promotes the reaction [Lipopolysaccharides results in increased expression of NLRP3 protein]] (PMID 32877744)
- deoxynivalenol promotes the reaction [Lipopolysaccharides results in increased expression of NLRP3 protein] (PMID 32877744)
- [N-(1,2,3,5,6,7-hexahydro-S-indacen-4-ylcarbamoyl)-4-(2-hydroxy-2-propanyl)-2-furansulfonamide co-treated with theanine] inhibits the reaction [Lipopolysaccharides results in increased expression of NLRP3 mRNA] (PMID 37271275)
- N-(1,2,3,5,6,7-hexahydro-S-indacen-4-ylcarbamoyl)-4-(2-hydroxy-2-propanyl)-2-furansulfonamide inhibits the reaction [Lipopolysaccharides results in increased expression of NLRP3 mRNA] (PMID 37271275)
- [SB 203580 co-treated with theanine] inhibits the reaction [Lipopolysaccharides results in increased expression of NLRP3 mRNA] (PMID 37271275)
- SB 203580 inhibits the reaction [Lipopolysaccharides results in increased expression of NLRP3 mRNA] (PMID 37271275)
- theanine inhibits the reaction [Lipopolysaccharides results in increased expression of NLRP3 mRNA] (PMID 37271275)
- 3-(4-methylphenylsulfonyl)-2-propenenitrile inhibits the reaction [deoxynivalenol promotes the reaction [Lipopolysaccharides results in decreased expression of OCLN protein]] (PMID 32877744)
- deoxynivalenol promotes the reaction [Lipopolysaccharides results in decreased expression of OCLN mRNA] (PMID 32877744)
- deoxynivalenol promotes the reaction [Lipopolysaccharides results in decreased expression of OCLN protein] (PMID 32877744)
- [N-(1,2,3,5,6,7-hexahydro-S-indacen-4-ylcarbamoyl)-4-(2-hydroxy-2-propanyl)-2-furansulfonamide co-treated with theanine] inhibits the reaction [Lipopolysaccharides results in decreased expression of OCLN mRNA] (PMID 37271275)
- N-(1,2,3,5,6,7-hexahydro-S-indacen-4-ylcarbamoyl)-4-(2-hydroxy-2-propanyl)-2-furansulfonamide inhibits the reaction [Lipopolysaccharides results in decreased expression of OCLN mRNA] (PMID 37271275)
- [SB 203580 co-treated with theanine] inhibits the reaction [Lipopolysaccharides results in decreased expression of OCLN mRNA] (PMID 37271275)
- SB 203580 inhibits the reaction [Lipopolysaccharides results in decreased expression of OCLN mRNA] (PMID 37271275)
- theanine inhibits the reaction [Lipopolysaccharides results in decreased expression of OCLN mRNA] (PMID 37271275)
- 3',4',5'-trimethoxyflavone analog inhibits the reaction [Lipopolysaccharides results in increased expression of PTGS2 mRNA] (PMID 26180592)
- Apigenin inhibits the reaction [Lipopolysaccharides results in increased expression of PTGS2 mRNA] (PMID 26180592)
- Chlorogenic Acid inhibits the reaction [Lipopolysaccharides results in increased expression of PTGS2 mRNA] (PMID 27861533)
- [deoxynivalenol co-treated with Lipopolysaccharides] affects the localization of RELA protein (PMID 32877744)
- deoxynivalenol promotes the reaction [Lipopolysaccharides results in increased phosphorylation of RELA protein] (PMID 32877744)
- [Flavones co-treated with Lipopolysaccharides] results in increased phosphorylation of RELA protein (PMID 31669396)
- ochratoxin A inhibits the reaction [Lipopolysaccharides results in increased phosphorylation of RELA protein] (PMID 28528741)
- 6-chloro-2,3,4,9-tetrahydro-1H-carbazole-1-carboxamide inhibits the reaction [Resveratrol inhibits the reaction [Lipopolysaccharides results in decreased expression of SIRT1 protein]] (PMID 36549457)
- Resveratrol inhibits the reaction [Lipopolysaccharides results in decreased expression of SIRT1 protein] (PMID 36549457)
- Resveratrol inhibits the reaction [Lipopolysaccharides results in decreased expression of SOD1 mRNA] (PMID 36549457)
- 3-(4-methylphenylsulfonyl)-2-propenenitrile inhibits the reaction [deoxynivalenol promotes the reaction [Lipopolysaccharides results in decreased expression of TGFB1 mRNA]] (PMID 32877744)
- deoxynivalenol promotes the reaction [Lipopolysaccharides results in decreased expression of TGFB1 mRNA] (PMID 32877744)
- TGFB1 protein affects the reaction [deoxynivalenol promotes the reaction [Lipopolysaccharides results in decreased expression of TGFB1 mRNA]] (PMID 32877744, 32877744)
- 3-(4-methylphenylsulfonyl)-2-propenenitrile inhibits the reaction [deoxynivalenol promotes the reaction [Lipopolysaccharides results in decreased expression of TJP1 protein]] (PMID 32877744)
- deoxynivalenol promotes the reaction [Lipopolysaccharides results in decreased expression of TJP1 mRNA] (PMID 32877744)
- deoxynivalenol promotes the reaction [Lipopolysaccharides results in decreased expression of TJP1 protein] (PMID 32877744)
- ochratoxin A promotes the reaction [Lipopolysaccharides results in increased expression of TLR4 mRNA] (PMID 28528741)
- ochratoxin A promotes the reaction [Lipopolysaccharides results in increased expression of TLR4 protein] (PMID 28528741)
- TLR4 protein affects the reaction [ochratoxin A promotes the reaction [Lipopolysaccharides results in increased expression of TNF mRNA]] (PMID 28528741)
- 3',4',5'-trimethoxyflavone analog inhibits the reaction [Lipopolysaccharides results in increased expression of TNF mRNA] (PMID 26180592)
- 3-(4-methylphenylsulfonyl)-2-propenenitrile inhibits the reaction [deoxynivalenol promotes the reaction [Lipopolysaccharides results in increased expression of TNF mRNA]] (PMID 32877744)
- Chlorogenic Acid inhibits the reaction [Lipopolysaccharides results in increased expression of TNF mRNA] (PMID 27861533)
- [deoxynivalenol co-treated with Lipopolysaccharides co-treated with fumonisin B1] results in increased expression of TNF mRNA (PMID 30708112)
- [deoxynivalenol co-treated with Lipopolysaccharides co-treated with fumonisin B1] results in increased expression of TNF protein (PMID 30708112)
- deoxynivalenol promotes the reaction [Lipopolysaccharides results in increased expression of TNF mRNA] (PMID 32877744)
- [laminaran co-treated with fucoidan co-treated with Minerals] promotes the reaction [Lipopolysaccharides results in increased expression of TNF mRNA] (PMID 21948611)
- ochratoxin A promotes the reaction [Lipopolysaccharides results in increased expression of TNF mRNA] (PMID 28528741)
- picolinic acid inhibits the reaction [Lipopolysaccharides results in increased expression of TNF protein] (PMID 9185964)

Effects on cell and tissue processes:
- Lipopolysaccharides results in decreased actin filament polymerization, in Oocytes (PMID 36549457)
- Resveratrol inhibits the reaction [Lipopolysaccharides results in decreased actin filament polymerization], in Oocytes (PMID 36549457)
- Lipopolysaccharides results in decreased alpha-tubulin acetylation, in Oocytes (PMID 36549457)
- Resveratrol inhibits the reaction [Lipopolysaccharides results in decreased alpha-tubulin acetylation], in Oocytes (PMID 36549457)
- Lipopolysaccharides results in increased apoptotic process, in Intestines, Epithelial Cells, Cell Line (PMID 31669396)
- Lipopolysaccharides results in increased apoptotic process, in Oocytes (PMID 36549457)
- Resveratrol inhibits the reaction [Lipopolysaccharides results in increased apoptotic process], in Oocytes (PMID 36549457)
- Lipopolysaccharides affects ATP biosynthetic process, in Intestines, Epithelial Cells, Cell Line, Mitochondria (PMID 31669396)
- [Lipopolysaccharides affects ATP biosynthetic process] which results in decreased abundance of Adenosine Triphosphate, in Intestines, Epithelial Cells, Cell Line, Mitochondria (PMID 31669396)
- Lipopolysaccharides affects ATP metabolic process, in Oocytes, Mitochondria (PMID 36549457)
- [Lipopolysaccharides affects ATP metabolic process] which results in decreased abundance of Adenosine Triphosphate, in Oocytes, Mitochondria (PMID 36549457)
- Resveratrol inhibits the reaction [[Lipopolysaccharides affects ATP metabolic process] which results in decreased abundance of Adenosine Triphosphate], in Oocytes, Mitochondria (PMID 36549457)
- Flavones inhibits the reaction [Lipopolysaccharides results in decreased cellular metabolic process], in Intestines, Epithelial Cells, Cell Line (PMID 31669396)
- Lipopolysaccharides results in decreased cellular metabolic process, in Intestines, Epithelial Cells, Cell Line (PMID 31669396)
- Lipopolysaccharides results in decreased cellular metabolic process, in Jejunum, Enterocytes, Cell Line (PMID 37271275)
- Lipopolysaccharides results in decreased cellular respiration, in Intestines, Epithelial Cells, Cell Line, Mitochondria (PMID 31669396)
- Lipopolysaccharides results in decreased cortical granule, in Oocytes (PMID 36549457)
- Resveratrol inhibits the reaction [Lipopolysaccharides results in decreased cortical granule], in Oocytes (PMID 36549457)
- Flavones inhibits the reaction [Lipopolysaccharides results in decreased DNA biosynthetic process], in Intestines, Epithelial Cells, Cell Line (PMID 31669396)
- Lipopolysaccharides results in decreased DNA biosynthetic process, in Intestines, Epithelial Cells, Cell Line (PMID 31669396)
- Lipopolysaccharides results in increased DNA catabolic process, endonucleolytic, in Oocytes (PMID 36549457)
- [Lipopolysaccharides results in increased DNA catabolic process, endonucleolytic] which results in increased expression of H2AX protein, in Oocytes (PMID 36549457)
- Resveratrol inhibits the reaction [Lipopolysaccharides results in increased DNA catabolic process, endonucleolytic], in Oocytes (PMID 36549457)
- Resveratrol inhibits the reaction [[Lipopolysaccharides results in increased DNA catabolic process, endonucleolytic] which results in increased expression of H2AX protein], in Oocytes (PMID 36549457)
- Lipopolysaccharides results in decreased embryonic cleavage, in Embryo, Mammalian (PMID 36549457)
- Resveratrol inhibits the reaction [Lipopolysaccharides results in decreased embryonic cleavage], in Embryo, Mammalian (PMID 36549457)
- 6-chloro-2,3,4,9-tetrahydro-1H-carbazole-1-carboxamide inhibits the reaction [Resveratrol inhibits the reaction [Lipopolysaccharides affects establishment of meiotic spindle localization]], in Oocytes (PMID 36549457)
- Lipopolysaccharides affects establishment of meiotic spindle localization, in Oocytes (PMID 36549457)
- Resveratrol inhibits the reaction [Lipopolysaccharides affects establishment of meiotic spindle localization], in Oocytes (PMID 36549457)
- 6-chloro-2,3,4,9-tetrahydro-1H-carbazole-1-carboxamide inhibits the reaction [Resveratrol inhibits the reaction [Lipopolysaccharides affects homologous chromosome orientation involved in meiotic metaphase I plate congression]], in Oocytes (PMID 36549457)
- Lipopolysaccharides affects homologous chromosome orientation involved in meiotic metaphase I plate congression, in Oocytes (PMID 36549457)
- Resveratrol inhibits the reaction [Lipopolysaccharides affects homologous chromosome orientation involved in meiotic metaphase I plate congression], in Oocytes (PMID 36549457)
- [deoxynivalenol co-treated with Lipopolysaccharides] promotes the reaction [fumonisin B1 results in decreased intestinal epithelial structure maintenance], in Intestinal Mucosa, Cell Line (PMID 30708112)
- [deoxynivalenol co-treated with Lipopolysaccharides] promotes the reaction [[fumonisin B1 results in decreased intestinal epithelial structure maintenance] which results in increased transepithelial transport], in Intestinal Mucosa, Cell Line (PMID 30708112)
- [deoxynivalenol co-treated with Lipopolysaccharides] results in decreased intestinal epithelial structure maintenance, in Intestinal Mucosa, Cell Line (PMID 30708112)
- [[deoxynivalenol co-treated with Lipopolysaccharides] results in decreased intestinal epithelial structure maintenance] which results in increased transepithelial transport, in Intestinal Mucosa, Cell Line (PMID 30708112)
- fumonisin B1 promotes the reaction [[deoxynivalenol co-treated with Lipopolysaccharides] results in decreased intestinal epithelial structure maintenance], in Intestinal Mucosa, Cell Line (PMID 30708112)
- fumonisin B1 promotes the reaction [[[deoxynivalenol co-treated with Lipopolysaccharides] results in decreased intestinal epithelial structure maintenance] which results in increased transepithelial transport], in Intestinal Mucosa, Cell Line (PMID 30708112)
- Lipopolysaccharides results in increased lactate dehydrogenase activity, in Jejunum, Enterocytes, Cell Line, Extracellular Fluid (PMID 37271275)
- [N-(1,2,3,5,6,7-hexahydro-S-indacen-4-ylcarbamoyl)-4-(2-hydroxy-2-propanyl)-2-furansulfonamide co-treated with theanine] inhibits the reaction [Lipopolysaccharides results in increased lactate dehydrogenase activity], in Jejunum, Enterocytes, Cell Line, Extracellular Fluid (PMID 37271275)
- N-(1,2,3,5,6,7-hexahydro-S-indacen-4-ylcarbamoyl)-4-(2-hydroxy-2-propanyl)-2-furansulfonamide inhibits the reaction [Lipopolysaccharides results in increased lactate dehydrogenase activity], in Jejunum, Enterocytes, Cell Line, Extracellular Fluid (PMID 37271275)
- theanine inhibits the reaction [Lipopolysaccharides results in increased lactate dehydrogenase activity], in Jejunum, Enterocytes, Cell Line, Extracellular Fluid (PMID 37271275)
- Lipopolysaccharides affects meiosis I cell cycle process, in Oocytes (PMID 36549457)
- Resveratrol inhibits the reaction [Lipopolysaccharides affects meiosis I cell cycle process], in Oocytes (PMID 36549457)
- Lipopolysaccharides results in increased mitochondrial depolarization, in Oocytes, Mitochondria (PMID 36549457)
- Resveratrol inhibits the reaction [Lipopolysaccharides results in increased mitochondrial depolarization], in Oocytes, Mitochondria (PMID 36549457)
- 6-chloro-2,3,4,9-tetrahydro-1H-carbazole-1-carboxamide inhibits the reaction [Resveratrol inhibits the reaction [Lipopolysaccharides results in decreased mitochondrion organization]], in Oocytes, Mitochondria (PMID 36549457)
- Lipopolysaccharides results in decreased mitochondrion organization, in Oocytes, Mitochondria (PMID 36549457)
- Resveratrol inhibits the reaction [Lipopolysaccharides results in decreased mitochondrion organization], in Oocytes, Mitochondria (PMID 36549457)
- Flavones inhibits the reaction [[Lipopolysaccharides affects mitotic cell cycle process] which results in increased mitotic G2 phase], in Intestines, Epithelial Cells, Cell Line (PMID 31669396)
- Lipopolysaccharides affects mitotic cell cycle process, in Intestines, Epithelial Cells, Cell Line (PMID 31669396)
- [Lipopolysaccharides affects mitotic cell cycle process] which results in increased mitotic G2 phase, in Intestines, Epithelial Cells, Cell Line (PMID 31669396)
- [deoxynivalenol co-treated with Lipopolysaccharides co-treated with fumonisin B1 metabolite] results in increased negative regulation of cell population proliferation, in Intestinal Mucosa, Cell Line (PMID 30708112)
- [deoxynivalenol co-treated with Lipopolysaccharides co-treated with fumonisin B1] results in increased negative regulation of cell population proliferation, in Intestinal Mucosa, Cell Line (PMID 30708112)
- Lipopolysaccharides results in decreased ovarian cumulus expansion, in Oocytes (PMID 36549457)
- Resveratrol inhibits the reaction [Lipopolysaccharides results in decreased ovarian cumulus expansion], in Oocytes (PMID 36549457)
- [deoxynivalenol co-treated with Lipopolysaccharides] results in increased positive regulation of apoptotic process, in Leukocytes, Mononuclear, Cells, Cultured (PMID 30708112)
- fumonisin B1 promotes the reaction [[deoxynivalenol co-treated with Lipopolysaccharides] results in increased positive regulation of apoptotic process], in Leukocytes, Mononuclear, Cells, Cultured (PMID 30708112)
- Chlorogenic Acid inhibits the reaction [Lipopolysaccharides results in increased positive regulation of hydrogen peroxide biosynthetic process], in Intestines, Epithelial Cells, Cell Line (PMID 27861533)
- Lipopolysaccharides results in increased positive regulation of hydrogen peroxide biosynthetic process, in Intestines, Epithelial Cells, Cell Line (PMID 27861533)
- [deoxynivalenol co-treated with Lipopolysaccharides] promotes the reaction [fumonisin B1 results in increased positive regulation of inflammatory response], in Intestinal Mucosa, Cell Line, Leukocytes, Mononuclear, Cells, Cultured (PMID 30708112)
- [deoxynivalenol co-treated with Lipopolysaccharides] results in increased positive regulation of inflammatory response, in Intestinal Mucosa, Cell Line, Leukocytes, Mononuclear, Cells, Cultured (PMID 30708112)
- fumonisin B1 promotes the reaction [[deoxynivalenol co-treated with Lipopolysaccharides] results in increased positive regulation of inflammatory response], in Intestinal Mucosa, Cell Line, Leukocytes, Mononuclear, Cells, Cultured (PMID 30708112)
- Chlorogenic Acid inhibits the reaction [Lipopolysaccharides results in increased positive regulation of reactive oxygen species biosynthetic process], in Intestines, Epithelial Cells, Cell Line (PMID 27861533)
- Lipopolysaccharides results in increased positive regulation of reactive oxygen species biosynthetic process, in Intestines, Epithelial Cells, Cell Line (PMID 27861533)
- deoxynivalenol promotes the reaction [[Lipopolysaccharides results in increased protein lipidation] which results in increased lipidation of MAP1LC3B protein], in Jejunum, Enterocytes, Cell Line (PMID 32877744)
- Lipopolysaccharides results in increased protein lipidation, in Jejunum, Enterocytes, Cell Line (PMID 32877744)
- [Lipopolysaccharides results in increased protein lipidation] which results in increased lipidation of MAP1LC3B protein, in Jejunum, Enterocytes, Cell Line (PMID 32877744)
- 6-chloro-2,3,4,9-tetrahydro-1H-carbazole-1-carboxamide inhibits the reaction [Resveratrol inhibits the reaction [[Lipopolysaccharides affects reactive oxygen species metabolic process] which results in increased abundance of Reactive Oxygen Species]], in Oocytes (PMID 36549457)
- Lipopolysaccharides affects reactive oxygen species metabolic process, in Oocytes (PMID 36549457)
- Lipopolysaccharides affects reactive oxygen species metabolic process, in Jejunum, Enterocytes, Cell Line (PMID 37271275)
- [Lipopolysaccharides affects reactive oxygen species metabolic process] which results in increased abundance of Reactive Oxygen Species, in Oocytes (PMID 36549457)
- [Lipopolysaccharides affects reactive oxygen species metabolic process] which results in increased abundance of Reactive Oxygen Species, in Jejunum, Enterocytes, Cell Line (PMID 37271275)
- Resveratrol inhibits the reaction [[Lipopolysaccharides affects reactive oxygen species metabolic process] which results in increased abundance of Reactive Oxygen Species], in Oocytes (PMID 36549457)
- Lipopolysaccharides affects regulation of mitochondrial membrane potential, in Oocytes, Mitochondria (PMID 36549457)
- Resveratrol inhibits the reaction [Lipopolysaccharides results in decreased regulation of mitochondrial membrane potential], in Oocytes, Mitochondria (PMID 36549457)
- Flavones inhibits the reaction [Lipopolysaccharides results in decreased superoxide dismutase activity], in Intestines, Epithelial Cells, Cell Line (PMID 31669396)
- Lipopolysaccharides results in decreased superoxide dismutase activity, in Intestines, Epithelial Cells, Cell Line (PMID 31669396)
